Codeine phosphate (USP)
KEGG drug D02101
Also called: Codeine phosphate hydrate (JP19)

Properties:
* Formula: (C18H21NO3)2. 2H3PO4. H2O
* Exact mass: 812.2686
* Mol weight: 812.73

Efficacy:
* Analgesic (narcotic), Antitussive, Opioid receptor agonist

Targets:
* OPRM1

Pathways of the targets:
* Neuroactive ligand-receptor interaction (hsa04080)

Metabolism:
* Enzyme: UGT2B7, UGT2B4; CYP3A4, CYP2D6

Class:
* Neuropsychiatric agent
* DG01564  Opioid receptor agonist
* DG01563  mu-Opioid receptor agonist
* Analgesic
* DG01984  Opioid analgesics
* Metabolizing enzyme substrate
* DG01644  CYP2D6 substrate
* DG01633  CYP3A/CYP3A4 substrate
* DG02913  CYP3A4 substrate
* DG02924  UGT substrate
* DG03189  UGT2B4 substrate
* DG03190  UGT2B7 substrate

Classification:
* Anatomical Therapeutic Chemical (ATC) classification > R RESPIRATORY SYSTEM > R05 COUGH AND COLD PREPARATIONS > R05D COUGH SUPPRESSANTS, EXCL. COMBINATIONS WITH EXPECTORANTS > R05DA Opium alkaloids and derivatives > R05DA04 Codeine
* USP drug classification > Analgesics > Opioid Analgesics, Short-acting > Codeine
* Therapeutic category of drugs in Japan > 2  Agents affecting individual organs > 22  Respiratory organ agents > 224  Antitussives and expectorants > 2242  Codeines
* Therapeutic category of drugs in Japan > 8  Narcotics > 81  Alkaloidal narcotics > 811  Opium alkaloids > 8115  Codeines
* Classification of Japanese OTC drugs > Agents for respiratory organs > 26 Antitussives and expectorants
* Risk category of Japanese OTC drugs > Designated second-class OTC drugs > Inorganic and organic chemicals > Codeine
* Risk category of Japanese OTC drugs > Second-class OTC drugs > Inorganic and organic chemicals > Codeine
* Drug groups > Neuropsychiatric agent > DG01564  Opioid receptor agonist > DG01563  mu-Opioid receptor agonist > DG01076  Codeine
* Drug groups > Analgesic > DG01984  Opioid analgesics > DG01076  Codeine
* Drug groups > Metabolizing enzyme substrate > DG01644  CYP2D6 substrate > DG01076  Codeine
* Drug groups > Metabolizing enzyme substrate > DG01633  CYP3A/CYP3A4 substrate > DG02913  CYP3A4 substrate > DG01076  Codeine
* Drug groups > Metabolizing enzyme substrate > DG02924  UGT substrate > DG03189  UGT2B4 substrate > DG01076  Codeine
* Drug groups > Metabolizing enzyme substrate > DG02924  UGT substrate > DG03190  UGT2B7 substrate > DG01076  Codeine
* Target-based classification of drugs > G Protein-coupled receptors > Rhodopsin family > Opioid > OPRM1
* Drugs listed in the Japanese Pharmacopoeia > Chemicals
* Drug metabolizing enzymes and transporters [br08309.html] > Drug metabolizing enzymes

Comment:
* Opium alkaloid
* Active form of prodrug: Morphine
* Therapeutic category: 2242 8115
* ATC code: R05DA04
* Chemical structure group: DG01076
* Product (DG01076): D02101<JP> D03580<US>
* Product (mixture): D02146<US> D11851<US> D11852<US> D11860<US> D12138<US> D12312<US>

Cross-references:
* CAS: 41444-62-6
* PubChem: 7849162
* LigandBox: D02101
* J-GLOBAL: J244.491G
